Poly(ribitol phosphate) teichoic acid biosynthesis: steps and enzymes across species

Class: Cell wall biogenesis. Curated in 33 organisms.

Members:
- Ribitol-5-phosphate cytidylyltransferase (EC 2.7.7.40), 23 proteins: D-ribitol 5-phosphate + CTP + H(+) = CDP-L-ribitol + diphosphate
- N-acetylglucosaminyldiphosphoundecaprenol N-acetyl-beta-D-mannosaminyltransferase (EC 2.4.1.187), 9 proteins: UDP-N-acetyl-alpha-D-mannosamine + N-acetyl-alpha-D-glucosaminyl-di-trans,octa-cis-undecaprenyl diphosphate = N-acetyl-beta-D-mannosaminyl-(1->4)-N-acetyl-alpha-D-glucosaminyl di-trans,octa-cis-undecaprenyl diphosphate + UDP + H(+)
- Ribitol-5-phosphate cytidylyltransferase 1 (EC 2.7.7.40), 9 proteins: D-ribitol 5-phosphate + CTP + H(+) = CDP-L-ribitol + diphosphate
- Ribitol-5-phosphate cytidylyltransferase 2 (EC 2.7.7.40), 8 proteins: D-ribitol 5-phosphate + CTP + H(+) = CDP-L-ribitol + diphosphate
- Teichoic acid glycerol-phosphate primase (EC 2.7.8.44), 2 proteins: N-acetyl-beta-D-mannosaminyl-(1->4)-N-acetyl-alpha-D-glucosaminyl di-trans,octa-cis-undecaprenyl diphosphate + CDP-glycerol = 4-O-[(2R)-glycerylphospho]-N-acetyl-beta-D-mannosaminyl-(1->4)-N-acetyl-alpha-D-glucosaminyl di-trans,octa-cis-undecaprenyl diphosphate + CMP + H(+)
- Glycerol-3-phosphate cytidylyltransferase (EC 2.7.7.39), 2 proteins: sn-glycerol 3-phosphate + CTP + H(+) = CDP-glycerol + diphosphate
- Ribulose-5-phosphate reductase (EC 1.1.1.405), 2 proteins: D-ribitol 5-phosphate + NADP(+) = D-ribulose 5-phosphate + NADPH + H(+)
- Poly(ribitol-phosphate) beta-N-acetylglucosaminyltransferase TarS (EC 2.4.1.355), 2 proteins: 4-O-[(D-ribitylphospho)(n)-di{(2R)-glycerylphospho}]-N-acetyl-beta-D-mannosaminyl-(1->4)-N-acetyl-alpha-D-glucosaminyl di-trans,octa-cis-undecaprenyl diphosphate + n UDP-N-acetyl-alpha-D-glucosamine = 4-O-([2-N-acetyl-beta-D-glucosaminyl-1-D-ribitylphospho](n)-di{[2R]-1-glycerylphospho})-N-acetyl-beta-D-mannosaminyl-(1->4)-N-acetyl-alpha-D-glucosaminyl di-trans,octa-cis-undecaprenyl diphosphate + n UDP + n H(+)
- Teichoic acid ribitol-phosphate primase (EC 2.7.8.46), 1 protein: 4-O-[(2R)-glycerylphospho]-N-acetyl-beta-D-mannosaminyl-(1->4)-N-acetyl-alpha-D-glucosaminyl di-trans,octa-cis-undecaprenyl diphosphate + CDP-L-ribitol = 4-O-[1-D-ribitylphospho-(2R)-1-glycerylphospho]-N-acetyl-beta-D-mannosaminyl-(1->4)-N-acetyl-alpha-D-glucosaminyl di-trans,octa-cis-undecaprenyl diphosphate + CMP + H(+)
- Teichoic acid poly(ribitol-phosphate) polymerase (EC 2.7.8.47), 1 protein: 4-O-[1-D-ribitylphospho-(2R)-1-glycerylphospho]-N-acetyl-beta-D-mannosaminyl-(1->4)-N-acetyl-alpha-D-glucosaminyl di-trans,octa-cis-undecaprenyl diphosphate + n CDP-L-ribitol = 4-O-[(D-ribitylphospho)(n)-D-ribitylphospho-(2R)-glycerylphospho]-N-acetyl-beta-D-mannosaminyl-(1->4)-N-acetyl-alpha-D-glucosaminyl di-trans,octa-cis-undecaprenyl diphosphate + n CMP + n H(+)
- Poly(ribitol-phosphate) beta-glucosyltransferase (EC 2.4.1.53), 1 protein: 4-O-[(D-ribitylphospho)(n)-D-ribitylphospho-(2R)-glycerylphospho]-N-acetyl-beta-D-mannosaminyl-(1->4)-N-acetyl-alpha-D-glucosaminyl di-trans,octa-cis-undecaprenyl diphosphate + n UDP-alpha-D-glucose = 4-O-[(2-beta-D-glucosyl-D-ribitylphospho)(n)-D-ribitylphospho-(2R)-glycerylphospho]-N-acetyl-beta-D-mannosaminyl-(1->4)-N-acetyl-alpha-D-glucosaminyl di-trans,octa-cis-undecaprenyl diphosphate + n UDP + n H(+)
- Teichoic acid glycerol-phosphate transferase (EC 2.7.8.45), 1 protein: 4-O-[(2R)-glycerylphospho]-N-acetyl-beta-D-mannosaminyl-(1->4)-N-acetyl-alpha-D-glucosaminyl di-trans,octa-cis-undecaprenyl diphosphate + CDP-glycerol = 4-O-[di(2R)-glycerylphospho]-N-acetyl-beta-D-mannosaminyl-(1->4)-N-acetyl-alpha-D-glucosaminyl di-trans,octa-cis-undecaprenyl diphosphate + CMP + H(+)
- Ribulose-5-phosphate reductase 1 (EC 1.1.1.405), 1 protein: D-ribitol 5-phosphate + NADP(+) = D-ribulose 5-phosphate + NADPH + H(+)
- Ribulose-5-phosphate reductase 2 (EC 1.1.1.405), 1 protein: D-ribitol 5-phosphate + NADP(+) = D-ribulose 5-phosphate + NADPH + H(+)
- Teichoic acid ribitol-phosphate polymerase TarK (EC 2.7.8.14), 1 protein: 4-O-[di(2R)-glycerylphospho]-N-acetyl-beta-D-mannosaminyl-(1->4)-N-acetyl-alpha-D-glucosaminyl di-trans,octa-cis-undecaprenyl diphosphate + n CDP-L-ribitol = 4-O-[(D-ribitylphospho)(n)-di{(2R)-glycerylphospho}]-N-acetyl-beta-D-mannosaminyl-(1->4)-N-acetyl-alpha-D-glucosaminyl di-trans,octa-cis-undecaprenyl diphosphate + n CMP + n H(+)
- Teichoic acid ribitol-phosphate polymerase TarL (EC 2.7.8.14), 1 protein: 4-O-[di(2R)-glycerylphospho]-N-acetyl-beta-D-mannosaminyl-(1->4)-N-acetyl-alpha-D-glucosaminyl di-trans,octa-cis-undecaprenyl diphosphate + n CDP-L-ribitol = 4-O-[(D-ribitylphospho)(n)-di{(2R)-glycerylphospho}]-N-acetyl-beta-D-mannosaminyl-(1->4)-N-acetyl-alpha-D-glucosaminyl di-trans,octa-cis-undecaprenyl diphosphate + n CMP + n H(+)
- Poly(ribitol-phosphate) alpha-N-acetylglucosaminyltransferase (EC 2.4.1.70), 1 protein: 4-O-[(D-ribitylphospho)(n)-di{(2R)-glycerylphospho}]-N-acetyl-beta-D-mannosaminyl-(1->4)-N-acetyl-alpha-D-glucosaminyl di-trans,octa-cis-undecaprenyl diphosphate + n UDP-N-acetyl-alpha-D-glucosamine = 4-O-([2-N-acetyl-alpha-D-glucosaminyl-1-D-ribitylphospho](n)-di{[2R]-1-glycerylphospho})-N-acetyl-beta-D-mannosaminyl-(1->4)-N-acetyl-alpha-D-glucosaminyl di-trans,octa-cis-undecaprenyl diphosphate + n UDP + n H(+)
- Poly(ribitol-phosphate) beta-N-acetylglucosaminyltransferase TarP (EC 2.4.1.-), 1 protein: 4-O-[(D-ribitylphospho)(n)-di{(2R)-glycerylphospho}]-N-acetyl-beta-D-mannosaminyl-(1->4)-N-acetyl-alpha-D-glucosaminyl di-trans,octa-cis-undecaprenyl diphosphate + n UDP-N-acetyl-alpha-D-glucosamine = 4-O-([3-N-acetyl-beta-D-glucosaminyl-1-D-ribitylphospho](n)-di{[2R]-1-glycerylphospho})-N-acetyl-beta-D-mannosaminyl-(1->4)-N-acetyl-alpha-D-glucosaminyl di-trans,octa-cis-undecaprenyl diphosphate + n UDP + n H(+)
